Abca9 (MGI:MGI:2386796)
Organism: Mus musculus
Type: Gene Ontology causal activity model

Other statements:
- Abca9 (located in mitochondrion) [high throughput direct assay: PMID 18614015]